Pyridoxal 5'-phosphate biosynthesis in Bacillus thuringiensis subsp. konkukian (strain 97-27)

Class: Cofactor biosynthesis

Member: Pyridoxal 5'-phosphate synthase subunit PdxS, gene pdxS (BT9727_0011), UniProt Q6HQ05, EC 4.3.3.6
  aldehydo-D-ribose 5-phosphate + D-glyceraldehyde 3-phosphate + L-glutamine = pyridoxal 5'-phosphate + L-glutamate + phosphate + 3 H2O + H(+) [RHEA:31507]
  Evidence for the pathway: by sequence model
Member: Pyridoxal 5'-phosphate synthase subunit PdxT, gene pdxT (BT9727_0012), UniProt Q6HQ04, EC 4.3.3.6, 3.5.1.2
  aldehydo-D-ribose 5-phosphate + D-glyceraldehyde 3-phosphate + L-glutamine = pyridoxal 5'-phosphate + L-glutamate + phosphate + 3 H2O + H(+) [RHEA:31507]
  L-glutamine + H2O = L-glutamate + NH4(+) [RHEA:15889]
  Evidence for the pathway: by sequence model
